Caption: Explain the mechanism by which M. oleifera polysaccharides (MOLP) mitigate inflammatory bowel disease (IBD) involves modulation of gut microbiota composition and subsequent dampening of pro-inflammatory signaling. In IBD, dysbiosis is characterized by an increased abundance of pro-inflammatory bacteria (e.g., Bacteroidetes and Helicobacter) and a reduction in anti-inflammatory taxa (e.g., Firmicutes) contributes to mucosal barrier disruption and increased intestinal permeability. Oral administration of powdered M. oleifera leaves, rich in MOLP, appears to shift the gut microbial profile towards a more favorable composition, evidenced by increased beneficial genera such as Lactobacillus and the phylum Firmicutes. This modulation of the gut microbiota is associated with the downregulation of NF-κB signaling pathway and a consequent regulation of cytokine production, leading to a reduction in intestinal inflammation
Paper: Moringa oleifera as a multifunctional feed additive: synergistic nutritional and immunomodulatory mechanisms in livestock production. Raza Mohai Ud Din, et al. Front Nutr. 2025;12(NA). PMC12226292, F3
Pathway figure: Explain the mechanism by which M
